Ortholog: NosR/NirI family transcriptional regulator, putative reductive dehalogenation system regulator
KEGG ortholog K21559
Symbol: cprC

Functional classification
KEGG Orthology (KO) > Brite Hierarchies > Protein families: genetic information processing > Transcription factors
Transcription factors > Prokaryotic type > Other transcription factors > Others

Cross-references
COG: COG4659 COG0348

References
Smidt H et al. Transcriptional regulation of the cpr gene cluster in ortho-chlorophenol-respiring Desulfitobacterium dehalogenans. J Bacteriol 182:5683-91 (2000) doi:10.1128/JB.182.20.5683-5691.2000
